EC 2.6.1.96: 4-aminobutyrate--pyruvate transaminase

Reaction catalysed:
- 4-aminobutanoate + pyruvate = succinate semialdehyde + L-alanine
- 4-aminobutanoate + glyoxylate = succinate semialdehyde + glycine
Other names: 4-aminobutyrate aminotransferase; GABA transaminase; gamma-aminobutyrate aminotransaminase; gamma-aminobutyric acid pyruvate transaminase
Comments:
- The enzyme is found in plants that do not have the 2-oxoglutarate dependent enzyme (cf. EC 2.6.1.19).
- The reaction with pyruvate is reversible while the reaction with glyoxylate only takes place in the forward direction.
Class: Transferases (EC 2.-.-.-) > Transferring nitrogenous groups (EC 2.6.-.-) > Transaminases (EC 2.6.1.-)
Rhea reactions: 4-aminobutanoate + pyruvate = succinate semialdehyde + L-alanine (RHEA:32263); 4-aminobutanoate + glyoxylate = succinate semialdehyde + glycine (RHEA:32267)

Swiss-Prot proteins (11 in 4 organisms):
- Arabidopsis thaliana (Mouse-ear cress): POP2 (Q94CE5)
- Oryza sativa subsp. indica (Rice): OsI_17385 (Q01K11), OsI_17384 (Q01K12), OsI_28220 (B8BBZ7)
- Oryza sativa subsp. japonica (Rice): OSL2 (Q7XN11), Os04g0614500 (Q7XN12), Os08g0205900 (Q6ZCF0), GABA-T (Q6ZH29)
- Solanum lycopersicum (Tomato) (Lycopersicon esculentum): GABA-TP1 (Q84P54), GABA-TP2 (Q84P53), GABA-TP3 (Q84P52)
